Method overview: (a) GNNenrich requires as input (1) a list of genes or proteins, and (2) a collection of gene sets corresponding to biological pathways and processes
GNNenrich: a novel method for pathway enrichment analysis based on graph neural network. Mallek Mziou-Sallami, et al. Bioinformatics. 2025 Sep;41(9). PMC12448840, F2

Method overview: (a) GNNenrich requires as input (1) a list of genes or proteins, and (2) a collection of gene sets corresponding to biological pathways and processes. (b) Inference of GNN model to get the proteins encoding of query and pathways. (c) Protein encoding prediction. (d) Using proteins encoding, pathways encoding are obtained. (e) The enrichment score is derived from the correlation between pathway and query encodings. (f) Statistical significance assessment
